Loss of Function of TGFBR1 in Cancer

Organism: Homo sapiens
Source: Reactome R-HSA-3656534

Parent pathway: Signaling by TGF-beta Receptor Complex in Cancer
Child pathways:
- TGFBR1 LBD Mutants in Cancer
- TGFBR1 KD Mutants in Cancer

TGF-beta receptor 1 (TGFBR1) loss-of-function is a less frequent mechanism for inactivation of TGF-beta signaling in cancer compared to SMAD4 and TGFBR2 inactivation. Genomic deletion of TGFBR1 locus has been reported in pancreatic cancer (Goggins et al. 1998), biliary duct cancer (Goggins et al. 1998) and lymphoma (Schiemann et al. 1999), while loss-of-function mutations have been reported in breast (Chen et al. 1998) and ovarian cancer (Chen et al. 2001), metastatic head-and-neck cancer (Chen et al. 2001), and in Ferguson-Smith tumors (multiple self-healing squamous epithelioma - MSSE) (Goudie et al. 2011). Loss-of-function mutations mainly affect the ligand-binding extracellular domain of TGFBR1 and the kinase domain of TGFBR1 (Goudie et al. 2011). In the mouse model of colorectal cancer, Tgfbr1 haploinsufficiency cooperates with Apc haploinsufficiency in the development of intestinal tumors (Zeng et al. 2009).
Evidence (PubMed): 11406536, 21358634, 19147584, 9850059, 11477574, 10515889, 9809982

Participating genes (sub-pathways included) (7): FKBP1A, SMAD2, SMAD3, TGFB1, TGFBR1, TGFBR2, ZFYVE9